# ath-miR163

Organism: Arabidopsis thaliana
Source: miRTarBase
Content: experimentally tested microRNA to target interactions; genes are those of the organism named

Repressed targets with strong evidence (2):
- FAMT (farnesoic acid carboxyl-O-methyltransferase): Chromatin immunoprecipitation, Cleaved amplified polymorphic sequences, qRT-PCR, Western blot; PMID 28167951
- PXMT1 (S-adenosyl-L-methionine-dependent methyltransferases superfamily protein): Chromatin immunoprecipitation, Cleaved amplified polymorphic sequences, qRT-PCR, Western blot; PMID 28167951
